# 5,10-methylenetetrahydromethanopterin:coenzyme-F420 oxidoreductase
KEGG reaction R04464

[Equation]
5,10-Methylenetetrahydromethanopterin + Reduced coenzyme F420 <=> 5-Methyl-5,6,7,8-tetrahydromethanopterin + Coenzyme F420

[Compounds]
  Coenzyme F420 (C00876, C29H36N5O18P)
  Reduced coenzyme F420 (C01080, C29H38N5O18P)
  5,10-Methylenetetrahydromethanopterin (C04377, C31H45N6O16P)
  5-Methyl-5,6,7,8-tetrahydromethanopterin (C04488, C31H47N6O16P)

[Substrate-product pairs]
  5,10-Methylenetetrahydromethanopterin / 5-Methyl-5,6,7,8-tetrahydromethanopterin (RC01607)
  Coenzyme F420 / Reduced coenzyme F420 (RC02628)

[Pathways]
  Methane metabolism (map00680)
  Metabolic pathways (map01100)
  Microbial metabolism in diverse environments (map01120)
  Carbon metabolism (map01200)

[Modules]
  Methanogenesis, CO2 => methane (M00567)

[Enzymes]
  1.5.99.12 cytokinin dehydrogenase (EC 1.5.98.2)

[Orthologs]
  5,10-methylenetetrahydromethanopterin reductase (mer, K00320)

[Cross-references]
  RHEA: 21147
